MMP20: pathway-derived functional interactions
Reactome functional interaction network. Organism: Homo sapiens.

- MMP20 acts on [catalysis] ACTA1, ACTA2, ACTB, ACTBL2, ACTC1, ACTG1, ACTG2, ACTR2, CDH1, CDH3, CTNNA1, CTNNA2, CTNNB1, JUP, LAMA3, LAMB3, LAMC2.